MIBiG BGC0000415: quinomycin

Organism: Streptomyces griseovariabilis subsp. bandungensis (NCBI taxon 284637)
Biosynthetic class: NRPS, Type I
Locus: JN852959.1
Annotation: completeness unknown, quality questionable.

Compounds
- quinomycin: C51H64N12O12S2, 1100.4208 Da; SMILES CC1C(=O)N(C2CSC(C(C(=O)N(C(C(=O)OCC(C(=O)N1)NC(=O)C3=NC4=CC=CC=C4N=C3)C(C)C)C)N(C(=O)C(NC(=O)C(COC(=O)C(N(C2=O)C)C(C)C)NC(=O)C5=NC6=CC=CC=C6N=C5)C)C)SC)C; bioactivity: antibacterial, cytotoxic; database ids pubchem:3197

Assembly line
Modules named Unk have no recorded position, so they may be out of order or listed twice.
Module Unk01 on qui6 (NRPS type1): adenylation selecting cysteine [Structure-based inference; Sequence-based prediction]
Module Unk02 on qui6 (NRPS type1): adenylation selecting valine [Structure-based inference; Sequence-based prediction]
Module Unk03 on qui7 (NRPS type1): adenylation selecting serine [Structure-based inference; Sequence-based prediction]
Module Unk04 on qui7 (NRPS type1): adenylation selecting alanine [Structure-based inference; Sequence-based prediction]
Module Unk05 on qui16 (NRPS type1): adenylation selecting quinoxaline-2-carboxylic acid [Structure-based inference; Sequence-based prediction]
Module Unk06 on qui18 (NRPS type1): adenylation selecting tryptophan [Mass spectrometry [PMID 23437232]]

Genes, in cluster order
- qui1 (AET98900.1): putative ABC transporter
- qui2 (AET98901.1): putative ABC transporter. predicted role: transport
- qui3 (AET98902.1): putative esterase
- qui4 (AET98903.1): putative DNA-binding response regulator
- qui5 (AET98904.1): MbtH-like protein. predicted role: biosynthetic, additional
- qui6 (AET98905.1): putative non-ribosomal peptide synthetase. predicted role: biosynthetic; domain order Condensation_LCL - AMP-binding - nMT - PCP - Condensation_LCL - AMP-binding - nMT - PCP - Thioesterase
- qui7 (AET98906.1): putative non-ribosomal peptide synthetase. predicted role: biosynthetic; domain order Condensation_Starter - AMP-binding - PCP - Epimerization - TIGR01720 - Cglyc - AMP-binding - PCP
- qui8 (AET98907.1): putative SAM-dependent methyltransferase. predicted role: biosynthetic, additional
- qui10 (AET98908.1): UvrA-like protein. predicted role: transport
- qui11 (AET98909.1): putative oxidoreductase. predicted role: biosynthetic, additional; domains Pyr_redox_2, DAO
- qui12 (AET98910.1): putative FAD-dependent oxidoreductase. predicted role: biosynthetic, additional; domains DAO
- qui13 (AET98911.1): putative dehydrogenase
- qui14 (AET98912.1): putative thioesterase. predicted role: biosynthetic, additional; domain order Thioesterase
- qui15 (AET98913.1): putative cytochrome P450. predicted role: biosynthetic, additional; domains p450
- qui16 (AET98914.1): putative AMP-binding ligase. predicted role: biosynthetic, additional; domain order AMP-binding
- qui17 (AET98915.1): putative tryptophan 2,3-dioxygenase
- qui18 (AET98916.1): putative non-ribosomal peptide synthetase. predicted role: biosynthetic; domain order AMP-binding - PCP

References: PMID 23437232